Compound: Propanil
KEGG compound C14229
Also called: DCPA; N-(3,4-Dichlorophenyl)propanamide

## Properties
  Formula: C9H9Cl2NO
  Exact mass: 217.0061
  Mol weight: 218.08

## Classification
  Pesticides > Pesticides > Herbicides > Anilide herbicides

## Cross-references
  CAS: 709-98-8
  PubChem: 7847039
  NIKKAJI: J4.405I
